Decrease, Adenosine triphosphate pool
Key event 1771, AOP-Wiki

Level of organisation: Cellular
Cell type: cell
Component: process ATP biosynthetic process (GO:0006754), object ATP (CHEBI:15422), action decreased
Upstream events: Decrease, Coupling of oxidative phosphorylation; Inhibition, Mitochondrial complex III; Increase, Mitochondrial ATP synthase antagonism; Oxidative phosphorylation, decreased; Decrease, Triglyceride; Decrease, Fatty acid beta-oxidation
Downstream events: Decrease, Cell proliferation; Increase, Cell injury/death; Decreased Na/K ATPase activity; Increase, Cell death; Increase, Mortality; Decrease, Cell growth; Decrease, Vascular integrity
Taxa (evidence): zebrafish (high), human (high), rat (high), mouse (high), Lemna minor (high)
Life stages: Embryo (high), Juvenile (high), Adult, reproductively mature (moderate)
Sex: Unspecific (high)

Part of:
- Uncoupling of oxidative phosphorylation leading to  growth inhibition via decreased cell proliferation (AOP 263, as key event)
- Uncoupling of oxidative phosphorylation leading to growth inhibition via ATP depletion associated cell death (AOP 264, as key event)
- Uncoupling of oxidative phosphorylation leading to growth inhibition via decreased Na-K ATPase activity (AOP 266, as key event)
- Mitochondrial complex III antagonism leading to growth inhibition (1) (AOP 286, as key event)
- Mitochondrial complex III antagonism leading to growth inhibition (2) (AOP 287, as key event)
- Mitochondrial ATP synthase antagonism leading to growth inhibition (1) (AOP 290, as key event)
- Mitochondrial ATP synthase antagonism leading to growth inhibition (2) (AOP 291, as key event)
- Increase in reactive oxygen species leading to growth inhibition via lipid peroxidation and decreased cell proliferation (AOP 326, as key event)
- Excessive reactive oxygen species production leading to mortality (2) (AOP 328, as key event)
- Excessive reactive oxygen species production leading to mortality (3) (AOP 329, as key event)
- Increase in reactive oxygen species leading to growth inhibition via lipid peroxidation and cell death (AOP 331, as key event)
- Increase in reactive oxygen species leading to growth inhibition via protein oxidation and decreased cell proliferation (AOP 332, as key event)
- Increase in reactive oxygen species leading to growth inhibition via protein oxidation and cell death (AOP 333, as key event)
- Excessive reactive oxygen species leading to growth inhibition via protein oxidation and cell injury/death (AOP 596, as key event)
- Excessive reactive oxygen species leading to growth inhibition via protein oxidation and reduced cell proliferation (AOP 598, as key event)
- Excessive reactive oxygen species leading to growth inhibition via fatty acid oxidation and cell injury/death (AOP 599, as key event)
- Excessive reactive oxygen species leading to growth inhibition via fatty acid oxidation and reduced cell growth (AOP 600, as key event)
- Excessive reactive oxygen species leading to growth inhibition via fatty acid oxidation and reduced cell proliferation (AOP 601, as key event)
- Peroxisome proliferator-activated receptor alpha activation leading to early life stage mortality via reduced adenosine triphosphate (AOP 612, as key event)

How it works:
Decreased adenosine triphosphate (ATP) pool describes the loss of balance between ATP synthesis and ATP consumption, leading to reduced total ATP. As a primary form of biological energy, ATP is used by many biological processes (Bonora 2012). Decrease in ATP level normally attributes to metabolic disorders in major ATP synthetic pathways, such as mitochondrial oxidative phosphorylation, fatty acid β-oxidation, glycolysis and plant photophosphorylation.

How it is measured or detected:
-The ATP pool in cells or tissue can be quantified using a well-established ATP bioluminescent assay (Lemasters 1978; Wibom 1990). Assay principles: ATP can react with luciferase and luciferin from firefly and the luminescence emitted from the reaction is proportional to the ATP concentration:
ATP + D-Luciferin + O2 è Oxyluciferin + AMP + PPi + CO2 + Light
-ToxCast high-throughput screening bioassays, such as “NCCT_HEK293T_CellTiterGLO” and “NIS_HEK293T_CTG_Cytotoxicity” can be used to measure this KE.

Taxonomic applicability:
Taxonomic applicability domain
This key event is in general considered applicable to all eukaryotes utilizing ATP as a direct source of energy and signaling molecule.
Life stage applicability domain
This key event is considered applicable to all life stages, as all developmental stages require energy supply to maintain necessary physiological processes.
Sex applicability domain
This key event is considered sex-unspecific, as both males and females use ATP as an essential energy molecule.

References:
Bonora M, Patergnani S, Rimessi A, De Marchi E, Suski JM, Bononi A, Giorgi C, Marchi S, Missiroli S, Poletti F, Wieckowski MR, Pinton P. 2012. ATP synthesis and storage. Purinergic Signalling 8:343-357. DOI: 10.1007/s11302-012-9305-8.
Lemasters JJ, Hackenbrock CR. 1978. [4] Firefly luciferase assay for ATP production by mitochondria. Methods in Enzymology. Vol 57. Academic Press, pp 36-50.
Wibom R, Lundin A, Hultman E. 1990. A sensitive method for measuring ATP-formation in rat muscle mitochondria. Scandinavian Journal of Clinical and Laboratory Investigation 50:143-152. DOI: 10.1080/00365519009089146.